Organism: Homo sapiens
Type: enzyme
Location: Secreted
General function: Involved in calcium ion binding
Specific function: Appears to assist hemostasis by binding thrombin and promoting its association with phospholipid vesicles
Domains: Trypsin (PF00089), EGF (PF00008), Gla (PF00594)

## Associated metabolites
Menadione (PMID 17139284, 17016423)

## Gene Ontology
Component: extracellular region
Function: cation binding; endopeptidase activity; serine-type endopeptidase activity; peptidase activity, acting on l-amino acid peptides; peptidase activity; calcium ion binding; ion binding; hydrolase activity; catalytic activity; metal ion binding; binding
Process: multicellular organismal process; regulation of body fluid levels; hemostasis; blood coagulation; metabolic process; macromolecule metabolic process; protein metabolic process; proteolysis

## References
PMID 15489334, PMID 15057823, PMID 2511201, PMID 2129367, PMID 2244898, PMID 9578570, PMID 2403355

Protein: Vitamin K-dependent protein Z (gene PROZ, UniProt P22891, HMDBP02005, locus 13q34)